Short-Chain 3-Hydroxyacyl-CoA Dehydrogenase Deficiency (SCHAD)
Source: PathBank, through Pathway Commons. Organism: Homo sapiens.
The pairs below are inferred automatically from reactions and complexes. Any citations are for those, not for the pair itself.

Network:
ACAA2 catalyses a step that precedes the step catalysed by ACADL [PMID 1047780, 4721607, 7775433, 7923814, 8241273, 8973539 and 7 more]; ACADM [PMID 1047780, 1730577, 1912723, 2565344, 3035565, 7318031 and 23 more]; ACADSB [PMID 1047780, 2565344, 3035565, 7698750, 7923814, 8276399 and 12 more]; ACADS [PMID 2565344, 3035565, 7649996, 7698750, 7775433, 7923814 and 15 more]; ACAT1 [PMID 676035, 3709573, 4721607, 7649996, 7775433, 7923814 and 14 more]; ACSS3 [PMID 4721607, 8241273, 16788062, 17762044]; HADHA [PMID 1550553, 4721607, 8241273]; HADHB [PMID 1550553, 3597357, 4062874, 4721607, 7649996, 7775433 and 18 more]; HADH, HSD17B10 [PMID 7567999, 7649996, 7775433, 7846063, 7923814, 7946524 and 13 more].
ACADL catalyses a step that precedes the step catalysed by ACAA2 [PMID 1047780, 4721607, 7775433, 7923814, 8241273, 8973539 and 9 more]; ACADM [PMID 1047780, 1730577, 1912723, 2565344, 3035565, 7318031 and 15 more]; ACADSB [PMID 1047780, 2565344, 3035565, 7698750, 8276399, 8973539 and 9 more]; ACADS [PMID 1047780, 2565344, 3035565, 7698750, 8276399, 8973539 and 10 more]; ACAT1 [PMID 20167786, 34289383]; ECHS1 [PMID 1047780, 1540149, 1730577, 1912723, 7318031, 7775433 and 13 more].
ACADM catalyses a step that precedes the step catalysed by ACAA2 [PMID 1047780, 2565344, 3035565, 3597357, 4062874, 7649996 and 16 more]; ACADL [PMID 1047780, 8973539, 9469587, 9819701, 10407780, 11135616 and 1 more]; ACADSB [PMID 1047780, 2565344, 3035565, 7698750, 8276399, 8973539 and 10 more]; ACADS [PMID 1047780, 2565344, 3035565, 7698750, 8276399, 8973539 and 9 more]; ACAT1 [PMID 676035, 2565344, 3035565, 9819701, 20195903, 20490924]; ECHS1 [PMID 1047780, 2565344, 3035565, 3597357, 7558027, 7698750 and 19 more].
ACADS catalyses a step that precedes the step catalysed by ACAA2 [PMID 2565344, 3035565, 3597357, 4062874, 7649996, 7775433 and 13 more]; ACADL; ACADM [PMID 2565344, 3035565, 7698750, 8276399, 12359132, 12359260 and 3 more]; ACADSB [PMID 2565344, 3035565, 7698750, 8276399, 12359132, 12359260 and 1 more]; ACAT1 [PMID 676035, 2565344, 3035565, 20195903, 20490924]; ECHS1 [PMID 2565344, 3035565, 3597357, 7558027, 7698750, 8276399 and 9 more].
ACADSB catalyses a step that precedes the step catalysed by ACAA2 [PMID 1047780, 7923814, 8973539, 9469587, 9568246, 9819701 and 5 more]; ACADL [PMID 1047780, 8973539, 9469587, 9819701, 10407780, 11135616 and 1 more]; ACADM [PMID 1047780, 1730577, 1912723, 2565344, 3035565, 7318031 and 14 more]; ACADS [PMID 1047780, 2565344, 3035565, 7698750, 8276399, 8973539 and 9 more]; ACAT1; ECHS1 [PMID 1047780, 1730577, 1912723, 1988037, 2112956, 2565344 and 21 more].
ACAT1 catalyses a step that precedes the step catalysed by ACAA2 [PMID 676035, 3597357, 3709573, 4062874, 4721607, 7649996 and 17 more]; ACADSB [PMID 676035, 2565344, 3035565, 7698750, 8276399, 12359132 and 2 more]; ACSS3 [PMID 16788062, 17371050, 17762044, 20167786, 34289383]; HADHA [PMID 1550553, 20167786, 34289383]; HADHB [PMID 676035, 1550553, 3597357, 4062874, 7639525, 7649996 and 19 more]; HADH [PMID 676035, 17143551, 17143552, 20195903, 20490924]; HSD17B10 [PMID 676035, 12872843, 17143551, 17143552].
ACSS3 catalyses a step that precedes the step catalysed by ACAA2 [PMID 4721607, 8241273, 16788062, 17762044]; ACADL, ACADM [PMID 7061426, 7150652, 8717435, 11768308, 16906315]; ACADS, ACADSB, HADHA, HADHB.
ECHS1 catalyses a step that precedes the step catalysed by ACADL [PMID 1047780, 7775433, 7923814, 8973539, 9469587, 9568246 and 5 more]; ACADM [PMID 1047780, 2565344, 3035565, 7698750, 7923814, 8188708 and 15 more]; ACADSB [PMID 1047780, 2565344, 3035565, 7698750, 7923814, 8276399 and 12 more]; ACADS [PMID 2565344, 3035565, 7698750, 8188708, 8276399, 11580916 and 5 more]; HADHA [PMID 1121275]; HADHB [PMID 3597357, 4062874, 7558027, 7649996, 7775433, 7846063 and 20 more]; HADH [PMID 1121275, 2817332, 4452359, 6137188, 7558027, 7567999 and 27 more]; HSD17B10 [PMID 1121275, 4452359, 6137188, 7558027, 7567999, 7649996 and 26 more].
HADH catalyses a step that precedes the step catalysed by ACAA2 [PMID 2817332, 3597357, 4062874, 7567999, 7649996, 7775433 and 21 more]; ACAT1 [PMID 676035, 3709573, 8687463, 10231530, 17143551, 17143552 and 2 more]; ECHS1 [PMID 1730577, 1912723, 4452359, 6137188, 7318031, 7558027 and 27 more]; HADHA [PMID 1550553, 8687463]; HADHB [PMID 1550553, 2817332, 3597357, 4062874, 7558027, 7567999 and 27 more]; HSD17B10 [PMID 4452359, 6137188, 7567999, 7834997, 8962082, 11750882].
HADHA catalyses a step that precedes the step catalysed by ACAA2 [PMID 1550553, 4721607, 8241273, 18371312]; ACADL [PMID 1540149, 1550553, 13295225, 19737925]; ACADM, ACADS [PMID 1550553, 3597357, 13295225]; ACADSB, ECHS1; ACAT1 [PMID 1550553, 3709573, 17371050, 19737925, 20167786, 34289383]; ACSS3 [PMID 16788062, 17762044, 19737925]; HADH [PMID 2817332, 10231530]; HSD17B10 [PMID 9553139].
HADHB catalyses a step that precedes the step catalysed by ACAA2 [PMID 1550553, 3597357, 4062874, 4721607, 7649996, 7775433 and 17 more]; ACADL [PMID 1047780, 1540149, 1550553, 7775433, 7923814, 8973539 and 9 more]; ACADM [PMID 1047780, 1550553, 1730577, 2565344, 3035565, 3597357 and 23 more]; ACADSB [PMID 1047780, 2565344, 3035565, 7698750, 7923814, 8276399 and 10 more]; ACADS [PMID 1550553, 2565344, 3035565, 3597357, 7649996, 7698750 and 18 more]; ACAT1 [PMID 676035, 1550553, 3709573, 7649996, 7775433, 7923814 and 17 more]; ACSS3 [PMID 16788062, 17762044, 19737925]; ECHS1 [PMID 1730577, 3597357, 4062874, 7558027, 7649996, 7775433 and 20 more]; HADH [PMID 7558027, 7567999, 7649996, 7775433, 7846063, 7923814 and 20 more]; HSD17B10 [PMID 7558027, 7567999, 7649996, 7775433, 7846063, 7923814 and 19 more].
HSD17B10 catalyses a step that precedes the step catalysed by ACAA2 [PMID 7567999, 7649996, 7775433, 7846063, 7923814, 7946524 and 15 more]; ACAT1 [PMID 676035, 5725512, 12696021, 12872843, 15342248, 17143551 and 2 more]; ECHS1 [PMID 4452359, 6137188, 7558027, 7567999, 7649996, 7775433 and 23 more]; HADHA; HADHB [PMID 7558027, 7567999, 7649996, 7775433, 7846063, 7923814 and 20 more]; HADH [PMID 4452359, 6137188, 7567999, 7834997, 8962082, 11750882].
Coenzyme A is consumed under control of ACAA2, ACAT1, ACSS3.
Each of acetoacetyl-CoA, acetyl-CoA is consumed under control of ACAA2, ACAT1.
water is consumed under control of ECHS1.
Each of hydron, NAD(+), NADH is consumed under control of HADH, HADHA, HADHB, HSD17B10.
(R)-3-hydroxybutanoyl-CoA is consumed under control of ECHS1, HADH, HSD17B10.
crotonoyl-CoA is consumed under control of ACADL, ACADM, ACADS, ACADSB, ECHS1.
hexanoyl-CoA is consumed under control of ACADL, ACADM, ACADS, ACADSB.
3-oxohexanoyl-CoA is consumed under control of HADHA, HADHB [PMID 1550553]; HADH, HSD17B10.
(S)-3-hydroxyhexanoyl-CoA is consumed under control of ECHS1, HADHA, HADHB, HSD17B10; HADH [PMID 8687463].
trans-hex-2-enoyl-CoA is consumed under control of ECHS1 [PMID 20195903, 20490924].
hexanoic acid is consumed under control of ACSS3.
butyryl-CoA(4-) is consumed under control of ACAA2 [PMID 20195903, 20490924]; ACADL, ACAT1; ACADM, ACADSB [PMID 2565344]; ACADS [PMID 2565344, 3597357, 13295225, 20195903, 20490924].
Coenzyme A is used to produce acetyl-CoA, adenosine 5'-monophosphate, hexanoyl-CoA.
acetoacetyl-CoA is used to produce acetyl-CoA.
acetyl-CoA is used to produce 3-oxohexanoyl-CoA, Coenzyme A.
water is used to produce (R)-3-hydroxybutanoyl-CoA, (S)-3-hydroxyhexanoyl-CoA.
Each of hydron, NADH, 3-oxohexanoyl-CoA is used to produce (S)-3-hydroxyhexanoyl-CoA, NAD(+).
(R)-3-hydroxybutanoyl-CoA is used to produce NADH, acetoacetyl-CoA, crotonoyl-CoA, hydron, water.
crotonoyl-CoA is used to produce (R)-3-hydroxybutanoyl-CoA, butyryl-CoA(4-).
NAD(+) is used to produce 3-oxohexanoyl-CoA, NADH, acetoacetyl-CoA, hydron.
hexanoyl-CoA is used to produce trans-hex-2-enoyl-CoA [PMID 1774065, 3597357, 6240978, 7876265, 12654921, 17603022].
(S)-3-hydroxyhexanoyl-CoA is used to produce NADH, hydron, trans-hex-2-enoyl-CoA, water; 3-oxohexanoyl-CoA [PMID 1550553, 1651711, 7150615, 8188243, 8687463, 9553139 and 2 more].
trans-hex-2-enoyl-CoA is used to produce (S)-3-hydroxyhexanoyl-CoA [PMID 8012501, 8188243].
hexanoic acid is used to produce adenosine 5'-monophosphate, hexanoyl-CoA.
butyryl-CoA(4-) is used to produce 3-oxohexanoyl-CoA, Coenzyme A, crotonoyl-CoA.
Each of ACAA2, ACAT1 controls production of 3-oxohexanoyl-CoA, Coenzyme A, acetyl-CoA.
Each of ACADL, ACADS, ACADSB controls production of butyryl-CoA(4-), crotonoyl-CoA, trans-hex-2-enoyl-CoA.
ACADM controls production of crotonoyl-CoA, trans-hex-2-enoyl-CoA; butyryl-CoA(4-) [PMID 20195903, 20490924].
ACSS3 controls production of adenosine 5'-monophosphate, hexanoyl-CoA.
ECHS1 controls production of (R)-3-hydroxybutanoyl-CoA, crotonoyl-CoA, trans-hex-2-enoyl-CoA, water; (S)-3-hydroxyhexanoyl-CoA [PMID 13295248].
HADH controls production of (S)-3-hydroxyhexanoyl-CoA, NAD(+), NADH, acetoacetyl-CoA, hydron; 3-oxohexanoyl-CoA [PMID 8687463].
Each of HADHA, HADHB controls production of (S)-3-hydroxyhexanoyl-CoA, 3-oxohexanoyl-CoA, NAD(+), NADH, hydron.
HSD17B10 controls production of (S)-3-hydroxyhexanoyl-CoA, 3-oxohexanoyl-CoA, NAD(+), NADH, acetoacetyl-CoA, hydron.
Coenzyme A reacts with acetoacetyl-CoA, hexanoic acid.
acetyl-CoA reacts with butyryl-CoA(4-).
water reacts with crotonoyl-CoA, trans-hex-2-enoyl-CoA.
hydron reacts with 3-oxohexanoyl-CoA, NADH.
(R)-3-hydroxybutanoyl-CoA reacts with NAD(+).
NAD(+) reacts with (S)-3-hydroxyhexanoyl-CoA.
NADH reacts with 3-oxohexanoyl-CoA.
Each of ACADL, ACADM, ACADS, ACADSB controls transport of the chemical flavoprotein.

Genes (12): ACAA2, ACADL, ACADM, ACADS, ACADSB, ACAT1, ACSS3, ECHS1, HADH, HADHA, HADHB, HSD17B10
Small molecules (17): (R)-3-hydroxybutanoyl-CoA; (S)-3-hydroxyhexanoyl-CoA; 3-oxohexanoyl-CoA; Coenzyme A; NAD(+); NADH; acetoacetyl-CoA; acetyl-CoA; adenosine 5'-monophosphate; butyryl-CoA(4-); crotonoyl-CoA; flavoprotein; hexanoic acid; hexanoyl-CoA; hydron; trans-hex-2-enoyl-CoA; water